Wnt signaling affects c-Myb stability and activity
Myb proteins: angels and demons in normal and transformed cells. Ye Zhou, et al. Front Biosci. ;16:1109-1131. PMC3570128, F2

Wnt signaling affects c-Myb stability and activity. c-Myb protein is phosphorylated and degraded by Wnt-1 signal via the pathway involving TAK1, HIPK2 and NLK. Wnt-1 causes the nuclear entry of TAK1, which then activates HIPK2 and NLK. NLK directly binds to c-Myb DNA binding domain with HIPK2, resulting in the phosphorylation of c-Myb at multiple sites (indicated by P), which enhances the interaction of c-Myb with Fbw7, a ubiquitin ligase, and as well as the interaction with the SCF complex, leading to ubiquitinylation of c-Myb and degradation by the proteasome. Mutations in the DNA binding domain of v-Myb decrease the affinity for HIPK2, and the C-terminal truncation removes NLK phosphorylation and ubiquitinylation sites, helping v-Myb to evade this regulatory mechanism.

Text mining of the figure suggests these Homo sapiens genes: HIPK2, FBXW7, NLK
